Type: protein
Organism: Homo sapiens

Targets:
1. [this protein] up-regulates the quantity of 3-phosphonato-D-glycerate(3-) (small molecule) by chemical modification. PMID 16051738
2. [this protein] down-regulates the quantity of 3-phosphonato-D-glyceroyl phosphate(4-) (small molecule) by chemical modification. PMID 16051738
3. [this protein] up-regulates the activity of PDK1 by phosphorylation at Thr338. PMID 26942675
4. [this protein] up-regulates the activity of PDPK1 by phosphorylation. PMID 32646968
5. [this protein] up-regulates the activity of [this protein] by phosphorylation at Tyr324. PMID 31492635

Regulator: PGK1
Identifier: P00558
Protein name: Phosphoglycerate kinase 1